# PPP4R4
Organism: Homo sapiens
Identifier: Q6NUP7
Protein name: Serine/threonine-protein phosphatase 4 regulatory subunit 4

Regulation collected from pathway and interaction resources:
CREB1 (Cyclic AMP-responsive element-binding protein 1) activates PPP4R4 [SPIKE; PMID 20864035]
Binding partners, no direction known: PPP4C [HINT, HPRD, IntAct, SPIKE; PMID 18715871, 27880917, 33961781, 28514442, 14681455]

Intercellular roles and location: intracellular